A KEGG ortholog group

## Functional classification
  KEGG Orthology (KO) > Brite Hierarchies > Protein families: signaling and cellular processes > Transporters
  Transporters > Solute carrier family (SLC) > SLC47: Multidrug and Toxin Extrusion (MATE) family

The ortholog described above: MATE family, multidrug efflux pump
KEGG ortholog K26939
Symbol: norM, mdtK

## Genes in model organisms
  Escherichia coli K-12 MG1655: mdtK
  Bacillus subtilis subsp. subtilis 168: yojI
  Synechocystis sp. PCC 6803: slr0896

## Cross-references
  COG: COG0534
  GO: 0042910
  TC: 2.A.66.1

## References
  Morita Y et al. NorM, a putative multidrug efflux protein, of Vibrio parahaemolyticus and its homolog in Escherichia coli. Antimicrob Agents Chemother 42:1778-82 (1998) PMID:9661020
  Fehlner-Gardiner CC and Valvano MA. Cloning and characterization of the Burkholderia vietnamiensis norM gene encoding a multi-drug efflux protein. FEMS Microbiol Lett 215:279-83 (2002) doi:10.1111/j.1574-6968.2002.tb11403.x
  Lu M et al. Structures of a Na+-coupled, substrate-bound MATE multidrug transporter. Proc Natl Acad Sci U S A 110:2099-104 (2013) doi:10.1073/pnas.1219901110
  He GX et al. An H(+)-coupled multidrug efflux pump, PmpM, a member of the MATE family of transporters, from Pseudomonas aeruginosa. J Bacteriol 186:262-5 (2004) doi:10.1128/JB.186.1.262-265.2004
  Hashimoto K et al. Functionally cloned pdrM from Streptococcus pneumoniae encodes a Na(+) coupled multidrug efflux pump. PLoS One 8:e59525 (2013) doi:10.1371/journal.pone.0059525
